Possible Homo sapiens genes, matched automatically to the figure's text: CAD, DHODH, UMPS, OMP

Caption: The UMP produced by this pathway can be converted to uridine via 5′-nucleotidases. Figure created using Biorender (https://biorender.com/)
Paper: Uridine as a hub in cancer metabolism and RNA biology. Kyoung-Min Choi, et al. Exp Mol Med. 2025 Aug;57(8). PMC12411634, F4
Pathway figure: De novo pyrimidine biosynthesis pathway as a source of uridine
